Candidate Homo sapiens genes, from OCR of the figure and alias matching: MIR224, MIR320A, MIR16-1, TFEB, ATG13, RHOA, FGF20

Caption: miRNAs that indirectly impact α-syn without binding to its 3′-UTR. Several miRNAs cause impairment of the chaperone-mediated autophagy (CMA) and autophagy-lysosome network (ALN) pathways, leading to α-syn accumulation. Lamp2a in the CMA pathway is targeted by miR-21∗, miR-224, miR-373∗, and miR-379, while Hsc70 is targeted by miR-26b, miR-106a∗, miR-301b, and probably miR-320a and miR-16-1. In the ALN, TFEB, which is necessary for lysosomal biogenesis and function, is directly targeted and reduced by miR-128. Let-7, on the other hand, can suppress lgg-1 and atg-13. Therefore, miR-128 and let-7 contribute to PD pathogenesis by impairing the ALN. On the other hand, SIAH1, a monoubiquitylation modifier of α-syn, is inhibited by miR-15b-5p, leading to decreased α-syn aggregation. Moreover, lncRNA SNHG1 could directly bind miR-15-5p and repress miR-15-5p expression. The roles of miR-133b and miR-433 are controversial. miR-133b may inhibit α-syn expression via inhibition of RhoA, while miR-433 may suppress α-syn expression via FGF20 inhibition.
Paper: MicroRNAs: Game Changers in the Regulation of α-Synuclein in Parkinson's Disease. Liang Zhao, et al. Parkinsons Dis. 2019;2019:1743183. PMC6525811, Figure 2
Pathway figure: miRNAs that indirectly impact Alpha-syn without binding to its 3′-UTR
